TMEM256-PLSCR3 (Homo sapiens): relations recorded in Comparative Toxicogenomics Database

TMEM256-PLSCR3 is affected by cisplatin [PMID 27392435].